4-aminobutanoate degradation III

Source: MetaCyc pathway diagram

Processes:
1. 4-aminobutanoate + 2-oxoglutarate <=> glu + succinate semialdehyde
   catalysed by: GabT (needs or is activated by PLP) (inhibited by carboxymethoxylamine, hydroxylamine, gabaculine, Hg2+, N-ethylmaleimide, 5,5'-dithio-bis-2-nitrobenzoate, phenylhydrazine); PuuE; GabT; GABA-T (needs or is activated by PLP [mitochondrial matrix]) (inhibited by vigabatrin [mitochondrial matrix]); YGR019W
2. NAD(P)+ + succinate semialdehyde + H2O => succinate + 2 H+ + NAD(P)H
   catalysed by: NAD(P)+-dependent succinate semialdehyde dehydrogenase; YBR006W; GabD (inhibited by 3-oxopropanoate, glyoxylate)

Identifier: PWY-6536
